SMARCA4
Type: protein
Organism: Homo sapiens
Identifier: P51532
Protein name: SWI/SNF-related matrix-associated actin-dependent regulator of chromatin subfamily A member 4

Curated causal relations that act on it:
MYOD1 (Myoblast determination protein 1) up-regulates SMARCA4 by binding; target in SWI/SNF complex.
  Evidence (PMID 17194702; Homo sapiens): Myod targets brg1 to the myogenin promoter during the initiation of myogenesis in tissue culture models for skeletal muscle differentiation /initiation of myogenin transcription is dependent upon myod, the pbx homeodomain factor, and swi/snf chromatin-remodeling enzymes

SMARCB1 (SWI/SNF-related matrix-associated actin-dependent regulator of chromatin subfamily B member 1) up-regulates the activity of SMARCA4 by binding.
  Evidence (PMID 10078207; Homo sapiens): The remodeling activity of brg1 and hbrm is stimulated by baf170/baf155 and is further stimulated when ini1 is added.

CSNK1D (Casein kinase I isoform delta) destabilizes SMARCA4 by phosphorylation at Ser35 (LGPSPGPsPGSAHSM), Ser31 (PGAMLGPsPGPSPGS).
  Evidence (PMID 30177679; Homo sapiens, MKN-45 cell): We reveal that CK1δ phosphorylates Brg1 at Ser31/Ser35 residues to facilitate the binding of Brg1 to FBW7, leading to ubiquitination-mediated degradation.

CHFR (E3 ubiquitin-protein ligase CHFR) destabilizes SMARCA4 by polyubiquitination.
  Evidence (PMID 22285184; Chlorocebus aethiops, COS-7 cell): Here we report that CHFR interacts with BRG1, SNF5, and BAF60a of the SWI/SNF-like BAF complex and ubiquitinates them to target for degradation through a proteasome-mediated pathway, and that SRG3/mBAF155 stabilizes these components by blocking their interaction with CHFR. These results suggest that CHFR enhances the degradation of the components of the SWI/SNF-like BAF complex by inducing their poly-ubiquitination.

SCF-FBW7 (complex: SKP1, CUL1, FBXW7) destabilizes SMARCA4 by polyubiquitination.
  Evidence (PMID 30177679; Homo sapiens, MKN-45 cell): We reveal that CK1δ phosphorylates Brg1 at Ser31/Ser35 residues to facilitate the binding of Brg1 to FBW7, leading to ubiquitination-mediated degradation.